Pathway figure: Ac2‑26 alleviates hepatic ischemia‑reperfusion injury based on inhibiting the positive feedback loop of HMGB1/TLR4/NF‑KB/neutrophils
Paper: Ac2‑26 alleviates hepatic ischemia‑reperfusion injury based on inhibiting the positive feedback loop of HMGB1/TLR4/NF‑κB/neutrophils. Chen Bai, et al. Exp Ther Med. 2022 Nov;24(5):673. PMC9500483, F6
Text mining of the figure suggests these Homo sapiens genes: ADCY6, ADCY2, ADCY7, ADCY8, ADCY3, ADCY5, POLR1D, ADCY9, ADCY4, HMGB1, TNF, IL6, IL18

Caption: Ischemia-reperfusion injury induced a significant increasing expression of HMGB1, TLR4 and NF-κB, accompanied by a high number of neutrophils. Ac2-26 could inhibit the activation of HMGB1/TLR4/NF-κB signaling pathway and decrease neutrophil infiltration, thereby alleviate the ischemia-reperfusion induced hepatocytes damage. HMGB1, high mobility group box protein 1; TLR4, Toll-like receptor 4.
